Organism: Mus musculus

Receptors in cell-cell communication lists:
- Slc29a2 (Equilibrative nucleoside transporter 2): listed by MEBOCOST; metabolite transporter

Ligand: Thymine